Arachidonic acid metabolism
Organism: Homo sapiens
Source: KEGG-PC, pathway

Members (25):
1. AKR1C3, ALOX12, ALOX12B, ALOX15B, ALOX5, B2RWP8, CBR1, CYP2E1, CYP2J2, CYP2U1, CYP4A11, CYP4A22, CYP4F3, EPHX2, GGT5, GPX6, HPGDS, LTA4H, LTC4S, PTGES, PTGIS, PTGS2, Q7Z348, TBXAS1, V9HW40